Members of one enzyme class:

- ribulose-phosphate 3-epimerase. D-ribulose 5-phosphate = D-xylulose 5-phosphate
- UDP-glucose 4-epimerase. UDP-alpha-D-glucose = UDP-alpha-D-galactose
- aldose 1-epimerase. alpha-D-glucose = beta-D-glucose
- L-ribulose-5-phosphate 4-epimerase. L-ribulose 5-phosphate = D-xylulose 5-phosphate
- UDP-arabinose 4-epimerase. UDP-beta-L-arabinopyranose = UDP-alpha-D-xylose
- UDP-glucuronate 4-epimerase. UDP-alpha-D-glucuronate = UDP-alpha-D-galacturonate
- UDP-N-acetylglucosamine 4-epimerase. UDP-N-acetyl-alpha-D-glucosamine = UDP-N-acetyl-alpha-D-galactosamine
- N-acylglucosamine 2-epimerase. an N-acyl-D-glucosamine = an N-acyl-D-mannosamine
- N-acylglucosamine-6-phosphate 2-epimerase. an N-acyl-D-glucosamine 6-phosphate = an N-acyl-D-mannosamine 6-phosphate
- CDP-paratose 2-epimerase. CDP-alpha-D-paratose = CDP-3,6-dideoxy-alpha-D-mannose
- cellobiose epimerase. D-cellobiose = beta-D-glucosyl-(1->4)-D-mannopyranose
- Deleted entry
- dTDP-4-dehydrorhamnose 3,5-epimerase. dTDP-4-dehydro-6-deoxy-alpha-D-glucose = dTDP-4-dehydro-beta-L-rhamnose
- UDP-N-acetylglucosamine 2-epimerase (non-hydrolyzing). UDP-N-acetyl-alpha-D-glucosamine = UDP-N-acetyl-alpha-D-mannosamine
- glucose-6-phosphate 1-epimerase. alpha-D-glucose 6-phosphate = beta-D-glucose 6-phosphate
- UDP-glucosamine 4-epimerase. UDP-alpha-D-glucosamine = UDP-alpha-D-galactosamine
- heparosan-N-sulfate-glucuronate 5-epimerase. [heparosan-N-sulfate](n) = [heparan-N-sulfate](n)
- GDP-mannose 3,5-epimerase. (1) GDP-alpha-D-mannose = GDP-beta-L-gulose. (2) GDP-beta-L-gulose = GDP-beta-L-galactose
- chondroitin-glucuronate 5-epimerase. chondroitin 4'-sulfate = dermatan 4'-sulfate
- ADP-glyceromanno-heptose 6-epimerase. ADP-D-glycero-beta-D-manno-heptose = ADP-L-glycero-beta-D-manno-heptose
- maltose epimerase. alpha-maltose = beta-maltose
- L-ribulose-5-phosphate 3-epimerase. L-ribulose 5-phosphate = L-xylulose 5-phosphate
- UDP-2,3-diacetamido-2,3-dideoxyglucuronic acid 2-epimerase. UDP-2,3-diacetamido-2,3-dideoxy-alpha-D-glucuronate = UDP-2,3-diacetamido-2,3-dideoxy-alpha-D-mannuronate
- N-acetylneuraminate epimerase. N-acetyl-alpha-neuraminate = N-acetyl-beta-neuraminate
- dTDP-L-rhamnose 4-epimerase. dTDP-6-deoxy-beta-L-talose = dTDP-beta-L-rhamnose
- N-acetyl-alpha-D-glucosaminyl-diphospho-ditrans,octacis-undecaprenol 4-epimerase. N-acetyl-alpha-D-glucosaminyl-di-trans,octa-cis-undecaprenyl diphosphate = N-acetyl-alpha-D-galactosaminyl-di-trans,octa-cis-undecaprenyl diphosphate
- dTDP-4-dehydro-6-deoxy-D-glucose 3-epimerase. dTDP-4-dehydro-6-deoxy-alpha-D-glucose = dTDP-4-dehydro-6-deoxy-alpha-D-allose
- UDP-N-acetyl-L-fucosamine synthase. UDP-2-acetamido-2,6-dideoxy-beta-L-talose = UDP-N-acetyl-beta-L-fucosamine
- L-fucose mutarotase. alpha-L-fucose = beta-L-fucose
- D-psicose 3-epimerase. D-allulose = keto-D-fructose
- D-tagatose 3-epimerase. (1) keto-D-tagatose = keto-D-sorbose. (2) D-allulose = keto-D-fructose
- L-rhamnose mutarotase. alpha-L-rhamnose = beta-L-rhamnose
- 2-epi-5-epi-valiolone epimerase. 2-epi-5-epi-valiolone = 5-epi-valiolone
- monoglucosyldiacylglycerol epimerase. a 1,2-diacyl-3-O-(beta-D-glucopyranosyl)-sn-glycerol = a 1,2-diacyl-3-O-(beta-D-galactosyl)-sn-glycerol
- 2-epi-5-epi-valiolone 7-phosphate 2-epimerase. 2-epi-5-epi-valiolone 7-phosphate = 5-epi-valiolone 7-phosphate
- heparosan-glucuronate 5-epimerase. [heparosan](n) = [acharan](n)
- mannuronan 5-epimerase. [(1->4)-beta-D-mannuronosyl](n) = [alginate](n)
- D-erythrulose 1-phosphate 3-epimerase. D-erythrulose 1-phosphate = L-erythrulose 1-phosphate
- Deleted entry
- D-tagatose 6-phosphate 4-epimerase. keto-D-tagatose 6-phosphate = keto-D-fructose 6-phosphate
- fructoselysine 3-epimerase. N(6)-(D-psicosyl)-L-lysine = N(6)-(D-fructosyl)-L-lysine
- D-glucosamine-6-phosphate 4-epimerase. D-glucosamine 6-phosphate = D-galactosamine 6-phosphate
- sulfoquinovose mutarotase. 6-sulfo-alpha-D-quinovose = 6-sulfo-beta-D-quinovose
- mannose 2-epimerase. beta-D-mannose = beta-D-glucose
- UDP-N-acetyl-alpha-D-glucosaminouronate 4-epimerase. UDP-2-acetamido-2-deoxy-alpha-D-glucuronate = UDP-2-acetamido-2-deoxy-alpha-D-galacturonate
- Transferred entry: 5.1.3.24 (N-acetylneuraminate epimerase)
- Transferred entry: 5.1.3.29 (L-fucose mutarotase)
- Transferred entry: 5.1.3.32 (L-rhamnose mutarotase)

These make up enzyme class EC 5.1.3.-: Isomerases > Racemases and epimerases > Acting on carbohydrates and derivatives.
